Relations of Homo sapiens TSSK2 in Comparative Toxicogenomics Database, through Pathway Commons
This database curates links between chemicals and genes. Its gene-to-gene pairs are inferred by rule, often only because both genes are linked to the same chemical, so the cited papers may not show a direct effect.

TSSK2 is affected by 3,3',5,5'-tetrabromobisphenol A [PMID 33476716]; CGP 52608 [PMID 28238834]; amphotericin B [PMID 28534445]; benzo[a]pyrene [PMID 27901495]; cisplatin [PMID 27392435].
TSSK2 is in a complex with RORA.